# glutamine kinase
KEGG ortholog K22424
EC: 2.7.3.13

Reactions catalysed
  ATP + L-Glutamine + H2O <=> AMP + Orthophosphate + N5-Phospho-L-glutamine (R11941)

Functional classification
  KEGG Orthology (KO) > Not Included in Pathway or Brite > Unclassified: metabolism > Enzymes with EC numbers
  Enzymes > 2. Transferases > 2.7  Transferring phosphorus-containing groups > 2.7.3  Phosphotransferases with a nitrogenous group as acceptor > 2.7.3.13  glutamine kinase

Cross-references
  COG: COG0574

References
  Taylor ZW et al. Discovery of a Glutamine Kinase Required for the Biosynthesis of the O-Methyl Phosphoramidate Modifications Found in the Capsular Polysaccharides of Campylobacter jejuni. J Am Chem Soc 139:9463-9466 (2017) doi:10.1021/jacs.7b04824
